19-(4-hydroxyphenyl)nonadecanoyl adenylate (cpd32435) in ModelSEED biochemistry

formula C35H53N5O9P, charge -1, mass 718.806; SMILES Nc1ncnc2c1ncn2[C@@H]1O[C@H](COP(=O)([O-])OC(=O)CCCCCCCCCCCCCCCCCCc2ccc(O)cc2)[C@@H](O)[C@H]1O; InChIKey XXXMYDPTLCPNMO-CQFMLMEWSA-M

Synonyms: 19-(4-hydroxyphenyl)nonadecanoyl-5'-AMP; 5'-O-({[19-(4-hydroxyphenyl)nonadecanoyl]oxy}phosphinato)adenosine

MetaCyc CPD-18659; ChEBI 91235

Formed in:
- ATP + H+ + 19-(4-hydroxyphenyl)nonadecanoate <=> PPi + 19-(4-hydroxyphenyl)nonadecanoyl adenylate (rxn42738)
Consumed in:
- ACP + 19-(4-hydroxyphenyl)nonadecanoyl adenylate <=> AMP + H+ + 19-4-hydroxyphenyl-nonadecanoyl-PpsAE (rxn42056)
- 19-(4-hydroxyphenyl)nonadecanoyl adenylate + holo-[(phenol)carboxyphthiodiolenone synthase] <=> AMP + H+ + 19-(4-hydroxyphenyl)nonadecanoyl-[(phenol)carboxyphthiodiolenone synthase] (rxn53956)